C2b-C2c:*-C5a:C1a+C2b-C1a+C2b
KEGG reaction class RC02740 (atom-type changes at the reaction centre, the different atoms and the matched atoms)

Substrate-product pairs:
  3-Hydroxy-5,9,17-trioxo-4,5:9,10-disecoandrosta-1(10),2-dien-4-oate / (2Z,4Z)-2-Hydroxyhexa-2,4-dienoate

Reactions:
  3-Hydroxy-5,9,17-trioxo-4,5:9,10-disecoandrosta-1(10),2-dien-4-oate + H2O <=> 3-[(3aS,4S,7aS)-7a-Methyl-1,5-dioxo-octahydro-1H-inden-4-yl]propanoate + (2Z,4Z)-2-Hydroxyhexa-2,4-dienoate (R09883)

Orthologs:
  4,5:9,10-diseco-3-hydroxy-5,9,17-trioxoandrosta-1(10),2-diene-4-oate hydrolase [EC:3.7.1.17] (K16050)
